# 4-(2-Amino-5-hydroxyphenyl)-2,4-dioxobutanoate <=> 6-Hydroxykynurenate + H2O
KEGG reaction R04914

## Equation
4-(2-Amino-5-hydroxyphenyl)-2,4-dioxobutanoate <=> 6-Hydroxykynurenate + H2O

## Compounds
* H2O (C00001, H2O)
* 4-(2-Amino-5-hydroxyphenyl)-2,4-dioxobutanoate (C05652, C10H9NO5)
* 6-Hydroxykynurenate (C05663, C10H7NO4)

## Substrate-product pairs
* 4-(2-Amino-5-hydroxyphenyl)-2,4-dioxobutanoate / 6-Hydroxykynurenate (RC00930)

## Pathways
* Tryptophan metabolism (map00380)

## Comment
* non-enzymatic
